Relations of Homo sapiens MIR6881 in Comparative Toxicogenomics Database, through Pathway Commons

MIR6881 is affected by chromium(6+) [PMID 35101437]; decabromodiphenyl ether [PMID 34166751].